SEED subsystem: Biofilm formation in Staphylococcus

Variant codes:

1 = icaABCD operon is present
2 = no icaABCD operon can be identified in a genome, but other biofilm-formation-related factors are present
9 = genome sequence is incomplete (just one plasmid available in most cases)
-1 = all organisms other than Staphylococci

See also Subsystem: Adhesins in Staphylococcus

Infections involving Staphylococcus aureus are often more severe and difficult to treat when the organism assumes a biofilm mode of growth. Biofilm formation is an important aspect of endocarditis, osteomyelitis, and corneal and medical device infections related to S. aureus. It is a muti-step process (for a review see Fitzpatrick et al., 2005; Mack et al., 2004; Gotz, 2002) with the two major stages:
(i) adherence of cells to a surface (encoded in SS: Adhesins in Staphylococcus) and
(ii) growth-dependent multilayered cell cluster accumulation mediated by intercellular adhesion (which is a focus of this SS).

The key role in the latter process is played by PNAG, partially N-acetylated linear beta-1–6-linked glucosaminoglycan, also known as polysaccharide intercellular adhesin (PIA). It’s biosynthesis is catalyzed by the products of the icaABCD operon (ICA = intercellular adhesion (Heilmann et al., 1996)). The icaR gene is transcribed divergently from the icaABCD genes and encodes a regulatory protein that binds to the ica promoter just upstream of the initiation codon for the IcaA protein. PNAG (PIA) is also involved in haemagglutination and acts as an intercellular adhesin on glass and (probably) other hydrophilic surfaces (McKenney D et al.,1998; Crampton, et al.,1999; Kropec etal.,2005)

Numerous conditions and exogenous factors influence ica transcription and PNAG synthesis, but the regulatory factors relaying these stimuli have been only partially characterized (Jefferson et al., 2004), regulators identified so far are included in this SS. Regulation of ica operon and biofilm development:
(i) negatively controlled by ica operon regulator IcaR (strong repressor) and
(ii) teicoplasmin-associated locus regulator TcaR (weak repressor) (Jefferson et al., 2004).
(iii) SarA is an essential positive regulator of biofilm development in Staphylococcus epidermidis (ref) and S. aureus (Tormo et al., 2005).
(iv) in S. epidermidis the alternative sigma factor B positively influences ica operon expression by negatively regulating icaR expression. However, mutations in the S. aureus sigB locus do not result in a biofilm-negative phenotype, thus highlighting an important difference in biofilm development between these species (Fitzpatrick et al., 2005).
(v) Disruption of Arg (accessory gene regulator) system, the only known quorum-sensing system in staphylococci (not included here, see SS: Accessory_Gene_Regulator), leads to increased biofilm development, hence Arg activation may contribute to biofilm detachment and metastatic spread to secondary infection sites (Firzpatrick et al., 2005)

In addition to PIA, another carbohydrate-containing polymer, extracellular teichoic acid (EC TA), has recently been clearly identified as the second major essential component of S. epidermidis RP62A biofilms (Sadovskaya et al., 2005). The poly(glycerol phosphate) EC TA is a highly polar and hydrophilic molecule, while PIA is rich in relatively hydrophobic N-acetyl groups. Various relative amounts of extracellular PIA and EC TA are produced depend on the growth conditions. This capacity to regulate positive and negative charges, as well as hydrophilic properties of its biofilm constituents might increase the ability of S. epidermidis RP62A to form biofilms on surfaces with different physicochemical properties under various environmental conditions.

Analysis of biofilm-negative mutants, in which PIA production was unaffected lead to identification of additional factors involved in biofilm formation in S. epidermidis and S. aureus:
(i) Accumulation-associated protein AAP (Hussain, et al., 1997). To gain adhesive function, full-length AAP has to be proteolytically processed through staphylococcal or host proteases. It is therefore possible that in vivo effector mechanisms of the innate immunity can directly induce protein-dependent S. epidermidis cell aggregation and biofilm formation (Rohde et al., 2005).
(ii) Antiadhesin Pls, binding to squamous nasal epithelial cells. Pls could at one point of an infection prevent adhesion, allowing cells to spread, and at another point help staphylococci to adhere to tissues and structures of the host. Pls is cleaved as a result of the activation of receptor-bound plasminogen on the MRSA surface in vitro. The cleavage of Pls might reveal its as-yet-unknown, possibly adhesive properties (Savolainen et al., 2001), e.g. similar to a proteolytic activation mechanism of AAP (Rohde et al., 2005).
(iii) The major autolysin AtlE – bifunctional: N-acetylmuramoyl-L-alanine amidase (EC 3.5.1.28)/ endo-beta-N-acetylglucosaminidase (EC 3.2.1.96)
(iv) Staphylococcal surface protein SSP1 (not included in SS: no sequence has been associated with it yet (Veenstra et al., 1996))
(v) Biofilm-associated protein Bap - a novel cell wall-anchored, 2276-amino-acid protein found in 5% of the S. aureus bovine mastitis isolates, but absent in the 75 clinical human S. aureus isolates analyzed (Cucarella et al., 2001). Not included in this SS yet –complete genomes of Staph associated with bovine mastitis are not yet available in SEED (e.g. Staphylococcus aureus strain RF122), will be added soon.
(vi) D-alanine esterification of teichoic acids (dltA) (not included in this SS, see SS: D-alanyl_lipoteichoic_acid_Biosynthesis).


References:

Cramton SE, et al., 1999. The intercellular adhesion (ica) locus is present in Staphylococcus aureus and is required for biofilm formation. Infect. Immun. 67(10):5427-5433.
Cucarella, C., Solano, C., Valle, J., Amorena, B., Lasa, I., and Penades, J.R. (2001) Bap, a Staphylococcus aureus surface protein involved in bioilm formation. J Bacteriol, 183, p.2888–2896.
Fitzpatrick, F., H. Humphreys, and J. P. O’Gara. 2005. The genetics of staphylococcal biofilm formation—will a greater understanding of pathogenesis lead to better management of device-related infection? Clin Microbiol Infect, 11: 967–973
Gotz F. Staphylococcus and biofilms. Mol Microbiol 2002; 43: 1367–1378.
Heilmann C, et al., 1996. Molecular basis of intercellular adhesion in the biofilm-forming Staphylococcus epidermidis. Mol. Microbiol. 20(5):1083-1091
Hussain, M., Herrmann, M., von Eiff, C., Perdreau-Remington, F., and Peters, G. (1997) A140-kilodalton extracellular protein is essential for the accumulation of Staphylococcus epidermidis strains on surfaces. Infect. Immun65:519–524.
Jefferson KK, Pier DB, Goldmann DA, Pier GB. The teicoplanin-associated locus regulator (TcaR) and the intercellular adhesin locus regulator (IcaR) are transcriptional inhibitors of the ica locus in Staphylococcus aureus. J Bacteriol. 2004 Apr;186(8):2449-56.
Kropec A, Maira-Litran T, Jefferson KK, Grout M, Cramton SE, Gotz F, Goldmann DA, Pier GB. 2005. Poly-N-acetylglucosamine production in Staphylococcus aureus is essential for virulence in murine models of systemic infection. Infect Immun. 73(10):6868-76.
Mack D, Becker P, Chatterjee I, Dobinsky S, Knobloch JK, Peters G, Rohde H, Herrmann M. 2004. Mechanisms of biofilm formation in Staphylococcus epidermidis and Staphylococcus aureus: functional molecules, regulatory circuits, and adaptive responses. Int J Med Microbiol. 294(2-3):203-12.
McKenney D, et al., 1998. The ica locus of Staphylococcus epidermidis encodes production of the capsular polysaccharide/adhesin. Infect. Immun. 66(10):4711-4720.
Rohde H, Burdelski C, Bartscht K, Hussain M, Buck F, Horstkotte MA, Knobloch JK, Heilmann C, Herrmann M, Mack D. 2005. Induction of Staphylococcus epidermidis biofilm formation via proteolytic processing of the accumulation-associated protein by staphylococcal and host proteases. Mol Microbiol. 55(6):1883-95.
Sadovskaya I, Vinogradov E, Flahaut S, Kogan G, Jabbouri S. 2005. Extracellular carbohydrate-containing polymers of a model biofilm-producing strain, Staphylococcus epidermidis RP62A. Infect Immun. 2005 May;73(5):3007-17.
Tormo MA, Marti M, Valle J, Manna AC, Cheung AL, Lasa I, Penades JR. SarA is an essential positive regulator of Staphylococcus epidermidis biofilm development. J Bacteriol. 2005 Apr;187(7):2348-56.
Valle J, Toledo-Arana A, Berasain C, Ghigo JM, Amorena B, Penades JR, Lasa I. SarA and not sigmaB is essential for biofilm development by Staphylococcus aureus. Mol Microbiol. 2003 May;48(4):1075-87.